1-deoxy-D-xylulose + ATP = 1-deoxy-D-xylulose 5-phosphate + ADP + H(+)
Rhea reaction RHEA:27990

Left side:
- 1-deoxy-D-xylulose: CHEBI:28354; formula C5H10O4, charge 0; SMILES CC(=O)[C@@H](O)[C@H](O)CO
- ATP [ATP(4−)]: CHEBI:30616; formula C10H12N5O13P3, charge -4; SMILES Nc1ncnc2c1ncn2[C@@H]1O[C@H](COP(=O)([O-])OP(=O)([O-])OP(=O)([O-])[O-])[C@@H](O)[C@H]1O
Right side:
- 1-deoxy-D-xylulose 5-phosphate [1-deoxy-D-xylulose 5-phosphate(2−)]: CHEBI:57792; formula C5H9O7P, charge -2; SMILES CC(=O)[C@@H](O)[C@H](O)COP(=O)([O-])[O-]
- ADP [ADP(3−)]: CHEBI:456216; formula C10H12N5O10P2, charge -3; SMILES Nc1ncnc2c1ncn2[C@@H]1O[C@H](COP(=O)([O-])OP(=O)([O-])[O-])[C@@H](O)[C@H]1O
- H(+) [hydron]: CHEBI:15378; formula H, charge 1; SMILES [H+]
Reaction SMILES (left to right): CC(=O)[C@@H](O)[C@H](O)CO.NC1=NC=NC2=C1N=CN2[C@@H]1O[C@H](COP(=O)([O-])OP(=O)([O-])OP(=O)([O-])[O-])[C@@H](O)[C@H]1O>>CC(=O)[C@@H](O)[C@H](O)COP(=O)([O-])[O-].NC1=NC=NC2=C1N=CN2[C@@H]1O[C@H](COP(=O)([O-])OP(=O)([O-])[O-])[C@@H](O)[C@H]1O.[H+]
Status: approved, chemically balanced.
Gene Ontology function: GO:0103020 1-deoxy-D-xylulose kinase activity
Cross-references: EcoCyc RXN0-382; MetaCyc RXN0-382

Enzymes curated in Swiss-Prot (1 proteins, 1 organisms):
- Escherichia coli (strain K12): xylB, Xylulose kinase (P09099; experimental; PMID:11168365)

Literature: PMID:11168365, PMID:16920870
